Organism: Mus musculus
Source: TRRUST v2
Content: regulatory links found by sentence-based text mining and checked by hand

Activated targets (3):
- Dnase2a (deoxyribonuclease II alpha): PMID 21807894
- Hbb (hemoglobin beta chain complex): PMID 18710946
- Klf8 (Kruppel-like transcription factor 8): PMID 18687676

Targets, direction not stated (2):
- Epb42 (erythrocyte membrane protein band 4.2): PMID 10395794
- Il12b (interleukin 12b): PMID 14976188

Transcription factor: Klf1 (Kruppel-like transcription factor 1 (erythroid))
